Reaction: L glycinylglutamine [side 1] + H(+) [side 1] + ADP [side 1] + phosphate [side 1] = L glycinylglutamine [side 2] + ATP [side 1] + H2O [side 1]
Mass and charge balanced. Transport between compartments.
Compounds:
- L glycinylglutamine (MNXM1093067; biggM:glygln)
- H(+) (MNXM1; mnx:PROTON), H, charge 1, SMILES [H+]
- ADP (MNXM40333; chebi:456216), C10H12N5O10P2, charge -3, SMILES NC1=NC=NC2=C1N=CN2[C@@H]1O[C@H](COP(=O)([O-])OP(=O)([O-])[O-])[C@@H](O)[C@H]1O
- phosphate (MNXM9; chebi:43474), HO4P, charge -2, SMILES [H]OP(=O)([O-])[O-]
- ATP (MNXM3; chebi:30616), C10H12N5O13P3, charge -4, SMILES NC1=NC=NC2=C1N=CN2[C@@H]1O[C@H](COP(=O)([O-])OP(=O)([O-])OP(=O)([O-])[O-])[C@@H](O)[C@H]1O
- H2O (WATER; mnx:WATER), H2O, charge 0, SMILES [H]O[H]

The same reaction in each source database:
- BiGG: ADP C10H12N5O10P2 [cytosol] + H+ [cytosol] + Phosphate [cytosol] + L glycinylglutamine [cytosol] = ATP C10H12N5O13P3 [cytosol] + H2O H2O [cytosol] + L glycinylglutamine [periplasm]

Names: L Glycinylglutamine Gly Gln transport via ABC system periplasm

Source identifiers: BiGG GLYGLNabcpp
MetaNetX MNXR157864
